MNXR135600: reaction in the MetaNetX namespace

Reaction: Thermocryptoxanthin-15 = beta-cryptoxanthin
Not balanced or not checked.

The same reaction in each source database:
- ModelSEED rxn07418: beta-Cryptoxanthin = Thermocryptoxanthin-15
